ZNF460 (Homo sapiens): relations recorded in Comparative Toxicogenomics Database

ZNF460 is affected by 17beta-estradiol [PMID 23019147, 31614463]; 2,3,7,8-tetrachlorodibenzodioxine [PMID 22574217]; Bisphenol B [PMID 32387340]; Lactic Acid [PMID 30851411]; N(alpha)-methyl-L-tryptophan [PMID 31054353]; aristolochic acid A [PMID 33212167]; bisphenol A [PMID 24901218, 27685785, 32387340]; cadmium atom [PMID 35301059]; cisplatin [PMID 27392435, 27594783]; leflunomide [PMID 28988120]; perfluorooctanoic acid [PMID 36326898]; resorcinol [PMID 22623647]; sunitinib [PMID 31533062]; titanium dioxide [PMID 34973136]; trichostatin A [PMID 28542535]; urethane [PMID 28818685].